Organism: Homo sapiens
Source: CORUM
Cell line: human skin fibroblasts
Purification: coimmunoprecipitation; western blot
Reference: PMID 26806620

Subunits (2):
- PDE4D (phosphodiesterase 4D): 3',5'-cyclic-AMP phosphodiesterase 4D
- NGFR (nerve growth factor receptor): Tumor necrosis factor receptor superfamily member 16

Complex: NGFR-PDE4D complex
All PDE4 isoforms co-immunoprecipitate with CD271/NGFR in myofibroblasts hereby enhancing cAMP degradation. The CD271-dependent down-regulation of cAMP results in a decrease in extracellular proteolytic activity. The PDE4/CD271 complex may be important in modulating fibroblast functions (PMID: 26806620).
Synonyms: CD271-PDE4D complex
Functions: regulation of cAMP-mediated signaling
Disease: PDE4 play an important role in psoriasis (PMID: 26806620).
Drugs: By inhibiting PDE4, apremilast elevates intracellular cAMP levels and thus down-regulates the inflammatory response by modulating expression of a network of pro- and anti-inflammatory mediators implicated in psoriasis and psoriatic arthritis (PMID: 26806620). Amlexanox, an anti-inflammatory drug and non-selective PDE4 inhibitor, alleviates oxidative stress and preserves microtubule integrity following seizures (PMID: 38631990).
